MNXR198516: catechol O-methyltransferase

Reaction: S-adenosyl-L-homocysteine (MNXM1102167) + H(+) (MNXM1) + (R)-metanephrine (MNXM734904) = (S)-S-adenosyl-L-methionine (MNXM1363766) + (R)-adrenaline (MNXM31772)
Mass and charge balanced.
Compounds:
- S-adenosyl-L-homocysteine (MNXM1102167; chebi:57856), C14H20N6O5S, charge 0, SMILES NC1=NC=NC2=C1N=CN2[C@@H]1O[C@H](CSCC[C@H]([NH3+])C(=O)[O-])[C@@H](O)[C@H]1O
- H(+) (MNXM1; mnx:PROTON), H, charge 1, SMILES [H+]
- (R)-metanephrine (MNXM734904; chebi:189646), C10H16NO3, charge 1, SMILES C[NH2+]C[C@H](O)C1=CC(OC)=C(O)C=C1
- (S)-S-adenosyl-L-methionine (MNXM1363766; chebi:142094), C15H23N6O5S, charge 1, SMILES C[S@@+](CC[C@H]([NH3+])C(=O)[O-])C[C@H]1O[C@@H](N2C=NC3=C2N=CN=C3N)[C@H](O)[C@@H]1O
- (R)-adrenaline (MNXM31772; chebi:71406), C9H14NO3, charge 1, SMILES C[NH2+]C[C@H](O)C1=CC=C(O)C(O)=C1
EC numbers: 2.1.1.6 (catechol O-methyltransferase)

The same reaction in each source database:
- SABIO-RK 2779: S-Adenosyl-L-methionine + L-Adrenaline = S-Adenosyl-L-homocysteine + L-Metanephrine
